Pathway figure: Metabolism patterns for MP synthesis and secretion in M9-KO under an extreme acidic environment
Paper: Cell Wall Remodeling and pH Stress Coordinately Regulate Monascus Pigment Biosynthesis Through Transcriptional Reprogramming. Xufeng Wang, et al. Foods. 2025 Nov;14(21). PMC12607504, F9

Caption: Schematic diagram of the metabolism patterns for MP synthesis and secretion in M9-KO under an extreme acidic environment. The key components of the biosynthesis pathway of O-mannose type galactomannan include enzymes such as Uge5 (UDP-glucose 4-epimerase), GlfA (UDP-galactopyranose mutase), GlfB (UDP-galf transporter), PmtA (O-mannose type mannosyltransferase), Mnt1 (mannosyltransferase), Gfts (hypothetical galactofuranosyltransferase), GfsA/C (galactofuranosyltransferase), along with key substrates Glu (glucose), UDP-Galp (UDP-galactopyranose), UDP-Galf (UDP-galactofuranose), and Man (mannose)
